Causal activity model. Organism: Danio rerio.

1. activity of cul4a [mutant phenotype: PMID 31101894]
   part of: erythrocyte development [PMID 31101894]

Gene products: cul4a

Model: enabled by cul4a Drer